Fatty acid elongation in an organism that the file does not name
Subsystem of OptFlux repository model iCyc792, a genome-scale metabolic model of an organism that the file does not name. It holds 8 reactions and 2 genes.
The model file names no subsystems; reactions are grouped by the subsystem or pathway that their identifiers have in BiGG, VMH, KEGG or MetaCyc, so a group may be only a fragment of its pathway.

- Acetyl-CoA + Butyryl-CoA <=> CoA + 3-Oxohexanoyl-CoA in the cytosol. Acetyl-CoA:acetyl-CoA C-acetyltransferase (EC 2.3.1.9), encoded by PCC7424_0494.
- Acetyl-CoA + Hexanoyl-CoA <=> CoA + 3-Oxooctanoyl-CoA in the cytosol. Hexanoyl-CoA:acetyl-CoA C-acyltransferase (EC 2.3.1.16), encoded by PCC7424_0494.
- Acetyl-CoA + Decanoyl-CoA <=> CoA + 3-Oxododecanoyl-CoA in the cytosol. Decanoyl-CoA:acetyl-CoA C-acyltransferase (EC 2.3.1.16), encoded by PCC7424_0494.
- Acetyl-CoA + Myristoyl-CoA <=> CoA + 3-Oxopalmitoyl-CoA in the cytosol. myristoyl-CoA:acetylCoA C-myristoyltransferase (EC 2.3.1.16), encoded by PCC7424_0494.
- Acetyl-CoA + Octanoyl-CoA <=> CoA + 3-Oxodecanoyl-CoA in the cytosol. Octanoyl-CoA:acetyl-CoA C-acyltransferase (EC 2.3.1.16), encoded by PCC7424_0494.
- Acetyl-CoA + Acyl-CoA <=> CoA + 3-Oxoacyl-CoA in the cytosol. Acyl-CoA:acetyl-CoA C-acyltransferase (EC 2.3.1.16), encoded by PCC7424_0494.
- NADP + (R)-3-Hydroxyacyl-CoA <=> H+ + NADPH + 3-Oxoacyl-CoA in the cytosol. (3R)-3-Hydroxyacyl-CoA:NADP+ oxidoreductase (EC 1.1.1.36), encoded by PCC7424_0495.
- Acetyl-CoA + Lauroyl-CoA <=> CoA + 3-Oxotetradecanoyl-CoA in the cytosol. Lauroyl-CoA:acetyl-CoA C-acyltransferase (EC 2.3.1.16), encoded by PCC7424_0494.

Genes: PCC7424_0494, PCC7424_0495